Complex: Pre-initiation complex (ACTB, POLR2A, TBP)
Species: Homo sapiens
Database: CORUM
Description: Actin is required for the initiation of transcription (for the formation of pre-initiation complexes).
Synonyms: PIC
Functions: nucleic acid binding; nucleus; DNA-templated transcription initiation
Disease: TBP is required for actin to bind to the DNA.
Cell line: HeLa cells
Purification: coimmunoprecipitation; far western blotting; chromatin immunoprecipitation assay
Reference: PMID 15502823

Subunits (3):
- ACTB (actin beta): Actin, cytoplasmic 1
- POLR2A (RNA polymerase II subunit A): DNA-directed RNA polymerase II subunit RPB1
- TBP (TATA-box binding protein): TATA-box-binding protein
